DUMP biosynthesis in Helicobacter pylori (strain P12)

Class: Pyrimidine metabolism

Sub-pathway: dUMP from dCTP (dUTP route)
Step 1 of 2: dCTP deaminase, gene dcd (HPP12_1049), UniProt B6JMS3, EC 3.5.4.13
  dCTP + H2O + H(+) = dUTP + NH4(+) [RHEA:22680]
  Function: Catalyzes the deamination of dCTP to dUTP.
  Evidence for the pathway: by sequence model
Step 2 of 2: Deoxyuridine 5'-triphosphate nucleotidohydrolase, gene dut (HPP12_0865), UniProt B6JM89, EC 3.6.1.23
  dUTP + H2O = dUMP + diphosphate + H(+) [RHEA:10248]
  Cofactors: Mg(2+)
  Function: This enzyme is involved in nucleotide metabolism: it produces dUMP, the immediate precursor of thymidine nucleotides and it decreases the intracellular concentration of dUTP so that uracil cannot be incorporated into DNA.
  Evidence for the pathway: by sequence model
